ribosomal protein L11 methyltransferase (prmA, PA4850)

Organism: Pseudomonas aeruginosa PAO1
Location: Cytoplasmic
General function: protein methylation
Specific function: protein methyltransferase activity

Gene Ontology
Component: cytoplasm
Function: protein methyltransferase activity
Process: protein methylation